1 reaction in ModelSEED biochemistry, ordered through shared intermediates.

1. rxn02586 | Kievitone-hydrate hydro-lyase | Kievitone hydrate <=> H2O + Kievitone | EC 4.2.1.95; dG'0 1.4 +/- 0.5 kcal/mol (eQuilibrator)

These steps belong to the MetaCyc pathway kievitone detoxification.
Classes: Phytoalexin Degradation; Secondary Metabolite Degradation; Degradation/Utilization/Assimilation